Ortholog: Respirovirus nucleoprotein
KEGG ortholog K25340
Symbol: N

Pathways:
- Viral replication (map03240)

Functional classification:
- KEGG Orthology (KO) > Brite Hierarchies > Viral protein families > Viral proteins
- Viral proteins > -ssRNA viruses > Respirovirus

References:
- Newman JT et al. Sequence analysis of the Washington/1964 strain of human parainfluenza virus type 1 (HPIV1) and recovery and characterization of wild-type recombinant HPIV1 produced by reverse genetics. Virus Genes 24:77-92 (2002) PMID:11928991
